# PYHIN1
Organism: Homo sapiens
Identifier: Q6K0P9
Protein name: Pyrin and HIN domain-containing protein 1

Regulation collected from pathway and interaction resources:
1. FOXP3 (Forkhead box protein P3) regulates transcription of PYHIN1 [HTRIdb; PMID 20554955]

Intercellular roles and location: intracellular, receptor